alpha-D-Glucosyl-(1,3)-D-mannose
KEGG compound C04147

Properties:
* Formula: C12H22O11
* Exact mass: 342.1162
* Mol weight: 342.30

Cross-references:
* PubChem: 6832
* NIKKAJI: J2.747.010F
